Flavones
Homo sapiens, Comparative Toxicogenomics Database, MeSH D047309

Flavones analog results in increased activity of protein:
- CASP3, CASP8, CASP9 (PMID 20674374)

Flavones analog results in increased expression of mRNA:
- BAX, BCL2 (PMID 20674374)

Flavones analog results in decreased activity of protein:
- ABCG2 (PMID 15930306)

Flavones results in decreased activity of protein:
- CYP19A1 (PMID 17910019)

Interactions in context:
- Flavones inhibits the reaction [Indican results in increased activity of AHR protein] (PMID 20000589)
